# oligosaccharide reducing-end xylanase
KEGG ortholog K15531
Symbol: rexA
EC: 3.2.1.156

Functional classification
  KEGG Orthology (KO) > Not Included in Pathway or Brite > Unclassified: metabolism > Enzymes with EC numbers
  Enzymes > 3. Hydrolases > 3.2  Glycosylases > 3.2.1  Glycosidases, i.e. enzymes that hydrolyse O- and S-glycosyl compounds > 3.2.1.156  oligosaccharide reducing-end xylanase

Cross-references
  COG: COG3405
  GO: 0033951
  CAZy: GH8

References
  Honda Y and Kitaoka M. A family 8 glycoside hydrolase from Bacillus halodurans C-125 (BH2105) is a reducing end xylose-releasing exo-oligoxylanase. J Biol Chem 279:55097-103 (2004) PMID:15491996
